Organism: Mus musculus

Ligands in cell-cell communication lists:
- Cxcl12 (Stromal cell-derived factor 1): listed by Baccin 2020; Chemokine; secreted ligand; curators' verdict: correct; PMID 16107333

Receptor: Cxcr7